glucose oxidase (EC 1.1.3.4): catalytic mechanism

Glucose oxidase is a flavin dependent glycoprotein. The fungal enzyme is a homodimer made up of two identical subunits, each containing one molecule of non-covalently bound FAD. The enzyme catalyses the oxidation of beta-D-glucose, where the FAD cofactor acts as the redox carrier.
Reference protein: Glucose oxidase, gox (P13006) of Aspergillus niger
Reaction: beta-D-glucose (CHEBI:15903) + dioxygen (CHEBI:15379) => hydrogen peroxide (CHEBI:16240) + D-glucono-1,5-lactone (CHEBI:16217)

Catalytic residues:
- His538 (His516 in PDB 1gal chain A, CATH 3.30.560.10): proton acceptor

Mechanism proposal 1 (rating 2 of 3): Crystallographic investigations have shown the flavin containing active site to be buried in a deep pocket. The binding of glucose to the free enzyme results in the expulsion of a water molecule and a proton from the active site. In the reduction half reaction, simultaneous hydride and proton transfer from the glucose to the FAD and His516 respectively occurs. In the oxidation half reaction, the reduced coenzyme FADH- is reoxidised back to FAD by molecular dioxygen which undergoes reduction to hydrogen peroxide in two single electron transfer steps. The hydride transfer is thought to be regulated by dissociation between Glu412 and His559. The electrostatic interaction between these residues controls the pH and therefore reactivity of the active site, although they are not directly involved in the catalytic mechanism.
Step 1. In the reductive half-reaction there is concerted transfer of a proton from glucose to His516 and a hydride from glucose to FAD, forming FADH- and the product. FADH- is reoxidized by oxygen in the oxidative half-reaction. This proceeds via two single-electron transfer steps and involves superoxide anion radical and flavin semiquinone radical intermediates.
Chemical components: native state of cofactor regenerated, overall product formed, hydride transfer, aromatic bimolecular nucleophilic addition, overall reactant used, proton transfer
References: Glucose oxidase from Aspergillus niger: the mechanism of action with molecular oxygen, quinones, and one-electron acceptors (PMID:15694834); Crystal structure of glucose oxidase from Aspergillus niger refined at 2.3 A resolution. (PMID:8421298); FAD roles in glucose catalytic oxidation studied by multiphase flow of extractive electrospray ionization (MF-EESI) mass spectrometry. (PMID:29629123)
